alpha-D-Man-(1->2)-alpha-D-Man-(1->3)-alpha-D-Gal-di-trans,octa-cis-undecaprenyl diphosphate (cpd39313) in ModelSEED biochemistry

formula C73H120O22P2, charge -2; SMILES CC(C)=CCC/C(C)=C/CC/C(C)=C/CC/C(C)=C\CC/C(C)=C\CC/C(C)=C\CC/C(C)=C\CC/C(C)=C\CC/C(C)=C\CC/C(C)=C\CC/C(C)=C\COP(=O)([O-])OP(=O)([O-])O[C@H]1O[C@H](CO)[C@H](O)[C@H](O[C@H]2O[C@H](CO)[C@@H](O)[C@H](O)[C@@H]2O[C@H]2O[C@H](CO)[C@@H](O)[C@H](O)[C@@H]2O)[C@H]1O; InChIKey NIYYKFGGDBVUEX-LLHSJKRMSA-L

Synonyms: (D-mannosyl)2-D-galactose-1-diphospholipid; alpha-D-Man-(1->2)-alpha-D-Man-(1->3)-alpha-D-Gal-PP-Und; alpha-D-mannopyranosyl-(1->2)-alpha-D-mannopyranosyl-(1->3)-alpha-D-galactopyranosyl-diphospholipid; alpha-D-mannopyranosyl-(1->2)-alpha-D-mannopyranosyl-(1->3)-alpha-D-galactopyranosyl-diphosphoundecaprenol

MetaCyc CPD-23732; ChEBI 167471

Formed in:
- GDP-mannose + alpha-D-mannosyl-(1->3)-alpha-D-galactosyl-diphospho-di-trans,octa-cis-undecaprenol <=> GDP + H+ + alpha-D-Man-(1->2)-alpha-D-Man-(1->3)-alpha-D-Gal-di-trans,octa-cis-undecaprenyl diphosphate (rxn56209)
Consumed in:
- dTDP-rhamnose + alpha-D-Man-(1->2)-alpha-D-Man-(1->3)-alpha-D-Gal-di-trans,octa-cis-undecaprenyl diphosphate <=> H+ + dTDP + alpha-L-Rha-(1->2)-alpha-D-Man-(1->2)-alpha-D-Man-(1->3)-alpha-D-Gal-di-trans,octa-cis-undecaprenyl diphosphate (rxn56210)